ALK: pathway-derived functional interactions
Reactome functional interaction network. Organism: Homo sapiens.

- ALK acts on and is acted on by [catalysis, same complex, shared input] ALKAL2.
- ALK is acted on by [catalysis] PTPN6.
- ALK is functionally linked, without direction, to [catalysis, inhibition] PTPRZ1.
- ALK is functionally linked, without direction, to [same complex, shared input] FRS2, GRB2, IRS1, JAK3, PIK3CA, PIK3CB, PIK3R1, PIK3R2, PLCG1, SHC1, SRC, STAT3.
- ALK is inhibited by (-) [inhibition, same complex, shared input] MDK, PTN.